Mono-mac
Organism: Homo sapiens
Source: CellTypist, cell type

Members (9):
1. C1QC, HLA-DRA, HMOX1, KLRB1, KRT13, NKG7, SPRR3, TRBV11-3, TYROBP